# NPFFR2 (neuropeptide FF receptor 2)

Organism: Homo sapiens
Source: PhosphoSitePlus regulatory sites

Modified sites with a known effect (5):
- T477 phosphorylation: KSHVLINtSNQLVQE | function: receptor desensitization, induced | PMID 25326382
- S500 phosphorylation: ETLLYRKsAEKPQQE | function: receptor internalization, induced | PMID 25326382
- T516 phosphorylation: VMEELKEtTNSSEI_ | function: receptor desensitization, induced | PMID 25326382
- T517 phosphorylation: MEELKETtNSSEI__ | function: receptor desensitization, induced | PMID 25326382
- S520 phosphorylation: LKETTNSsEI_____ | function: receptor desensitization, induced | PMID 25326382

Protein type: GPCR, family 1; Membrane protein, integral; Membrane protein, multi-pass; Receptor, GPCR
UniProt: Q9Y5X5
